Reaction: acetyl-CoA (MNXM1104266) + S-Substituted-L-Cysteines (MNXM681270) = S-Substituted-N-Acetyl-L-Cysteines (MNXM681271) + CoA (MNXM727276)
Not balanced or not checked.
Compounds:
- acetyl-CoA (MNXM1104266; chebi:57288), C23H34N7O17P3S, charge -4, SMILES CC(=O)SCCNC(=O)CCNC(=O)[C@H](O)C(C)(C)COP(=O)([O-])OP(=O)([O-])OC[C@H]1O[C@@H](N2C=NC3=C2N=CN=C3N)[C@H](O)[C@@H]1OP(=O)([O-])[O-]
- S-Substituted-L-Cysteines (MNXM681270; seedM:cpd28141), C3H6NO2S*, charge 0, SMILES [*]SC[C@H]([NH3+])C(=O)[O-]
- S-Substituted-N-Acetyl-L-Cysteines (MNXM681271; seedM:cpd28142), C5H7NO3S*, charge -1, SMILES [*]SC[C@H](NC(C)=O)C(=O)[O-]
- CoA (MNXM727276; chebi:57287), C21H32N7O16P3S, charge -4, SMILES CC(C)(COP(=O)([O-])OP(=O)([O-])OC[C@H]1O[C@@H](N2C=NC3=C2N=CN=C3N)[C@H](O)[C@@H]1OP(=O)([O-])[O-])[C@@H](O)C(=O)NCCC(=O)NCCS

The same reaction in each source database:
- ModelSEED: Acetyl-CoA + S-Substituted-L-Cysteines = CoA + H+ + S-Substituted-N-Acetyl-L-Cysteines

Names: cysteine-S-conjugate N-acetyltransferase; 2.3.1.80-RXN.c; acetyl-CoA:S-substituted L-cysteine N-acetyltransferase; 2.3.1.80-RXN.r
EC numbers: 2.3.1.80 (cysteine-S-conjugate N-acetyltransferase)
Source identifiers: ModelSEED rxn17484, ModelSEED rxn17485
MetaNetX MNXR174051
